# RSV tyrosine-protein kinase transforming protein Src
KEGG ortholog K23453
Symbol: src
EC: 2.7.10.2

Pathways:
  Gap junction (map04540)
